Bacterial cellulose biosynthesis in Novacetimonas hansenii (Komagataeibacter hansenii)

Class: Glycan metabolism

Member: Cellulose synthase 1, gene acsAB, UniProt Q76KJ8, EC 2.4.1.12
  [(1->4)-beta-D-glucosyl](n) + UDP-alpha-D-glucose = [(1->4)-beta-D-glucosyl](n+1) + UDP + H(+) [RHEA:19929]
  Cofactors: Mg(2+)
  Location: Cell inner membrane; Multi-pass membrane protein
  Function: Bifunctional protein comprised of a catalytic subunit and a regulatory subunit. The catalytic subunit of cellulose synthase polymerizes uridine 5'-diphosphate glucose to cellulose in a processive way. The thick cellulosic mats generated by this enzyme probably provide a specialized protective environment to the bacterium. The regulatory subunit binds bis-(3'-5') cyclic diguanylic acid (c-di-GMP).
